Olfr1338 (MGI:MGI:3031172)
Organism: Mus musculus
Type: Gene Ontology causal activity model

Annotated activities:
- Or10ak14 acts causally upstream of or within sensory perception of smell [sequence alignment: PMID 14611657]
- Or10ak14 acts causally upstream of or within G protein-coupled receptor signaling pathway [sequence alignment: PMID 14611657]
- Or10ak14 has olfactory receptor activity [sequence alignment: PMID 14611657]
Other statements:
- Or10ak14 (located in membrane) [sequence alignment: PMID 14611657]